Organism: Homo sapiens

Regulation collected from pathway and interaction resources:
SMURF2 (E3 ubiquitin-protein ligase SMURF2) activates or inhibits [this gene product] [BioGRID, CancerCellMap, Cui2007, DIP, HINT, HPRD, IntAct, Lit-BM-17, NetPath, SIGNOR, SPIKE, SignaLink3, Wang; PMID 16641086, 32283253, 11163210, 20937913, 22921829, 16061177, 17719543, 27292644, 28292929, 15231748, 14722617, 15221015, 18448069, 22624557, 22773947, 23973329, 26435193, 26679521]
SMURF1 (E3 ubiquitin-protein ligase SMURF1) activates (majority of sources) or inhibits [this gene product] [BioGRID, CancerCellMap, Cui2007, DIP, HINT, HPRD, InnateDB, IntAct, KEGG, Lit-BM-17, NetPath, SIGNOR, SPIKE, SignaLink3, Wang; PMID 12519765, 11278251, 20937913, 22921829, 16720724, 24700460, 27292644, 12151385, 14722617, 15221015, 22152476, 22773947, 23959799, 12408818, 18988627, 21071413, 23331499]
TGFB1 (Transforming growth factor beta-1 proprotein) activates (majority of sources) or inhibits [this gene product] [ACSN, NetPath, Wang; PMID 11133108, 14557817, 15548370, 16474430, 17934056, 19010789, 19920116, 20519943, 21900405, 9335507, 14718519]
TGFBR1 (TGF-beta receptor type-1) inhibits [this gene product] [BioGRID, Cui2007, HINT, HPRD, NetPath, PhosphoPoint, SPIKE, Wang; PMID 23221633, 9215638, 15148321, 11278251, 15221015, 18725536]
EP300 (Histone acetyltransferase p300) activates [this gene product] [CancerCellMap, HPRD, NetPath, SIGNOR, SPIKE, SignaLink3, Wang; PMID 12408818, 15831498, 10887155, 21269274, 23331499]
ITCH (E3 ubiquitin-protein ligase Itchy homolog) activates (majority of sources) or inhibits [this gene product] [HINT, InnateDB, NetPath, SIGNOR, SPIKE, SignaLink3; PMID 15946939, 33961781, 19030025, 21071413, 23331499]
NEDD4L (E3 ubiquitin-protein ligase NEDD4-like) activates [this gene product] [DIP, HINT, IntAct, Lit-BM-17, NetPath, SPIKE, SignaLink3; PMID 22921829, 33961781, 22773947, 15496141, 23331499]
CTNNB1 (Catenin beta-1) activates [this gene product] [HPRD, InnateDB, NetPath, SignaLink3; PMID 15684397, 18988627, 21071413, 23331499]
YAP1 (Transcriptional coactivator YAP1) activates [this gene product] [Cui2007, DIP, HINT, HPRD, IntAct, Lit-BM-17, NetPath, SPIKE, SignaLink3, Wang; PMID 22921829, 12118366, 25283809, 23331499]
SIK1 (Serine/threonine-protein kinase SIK1) activates [this gene product] [NetPath, SignaLink3; PMID 18725536, 19030025, 23331499]
SIRT1 (NAD-dependent protein deacetylase sirtuin-1) activates (majority of sources) or inhibits [this gene product] [SIGNOR, SignaLink3; PMID 17098745, 21071413, 23331499]
SMAD4 (SMAD family member 4) activates [this gene product] [Cui2007, HINT, Wang; PMID 15817471, 17438144, 19032343]
SMAD6 (SMAD family member 6) acts on [this gene product] [ACSN, HPRD, Lit-BM-17; PMID 22286770, 9256479, 26555259]
TGFBR2 (TGF-beta receptor type-2) activates [this gene product] [CancerCellMap, Cui2007, HPRD, NetPath, PhosphoPoint, Wang; PMID 11278251, 11163210, 15221015]
UCHL5 (Ubiquitin carboxyl-terminal hydrolase isozyme L5) activates [this gene product] [NetPath, SIGNOR, SPIKE, SignaLink3; PMID 17052192, 16027725, 23331499]
ACVR1B (Activin receptor type-1B) acts on [this gene product] [BioGRID, HPRD, InnateDB, PhosphoPoint; PMID 12023024, 16720724]
COPS5 (COP9 signalosome complex subunit 5) activates [this gene product] [IntAct, Lit-BM-17, NetPath, SPIKE, Wang; PMID 14993265, 12374795]
KAT2A (Histone acetyltransferase KAT2A) activates [this gene product] [SignaLink3; PMID 12408818, 23331499]
RNF111 (E3 ubiquitin-protein ligase Arkadia) inhibits (majority of sources) or activates [this gene product] [HPRD, NetPath, SIGNOR, SPIKE, SignaLink3; PMID 14657019, 23331499]
WWP1 (NEDD4-like E3 ubiquitin-protein ligase WWP1) activates [this gene product] [NetPath, SIGNOR, SignaLink3; PMID 15221015, 23331499]
AXIN1 (Axin-1) inhibits (majority of sources) or activates [this gene product] [HPRD, SIGNOR, SPIKE, Wang; PMID 16601693]
BMPR1B (Bone morphogenetic protein receptor type-1B) acts on [this gene product] [HPRD, PhosphoPoint; PMID 15761153]
FKBP1A (Peptidyl-prolyl cis-trans isomerase FKBP1A) inhibits [this gene product] [InnateDB, Wang; PMID 16720724]
HAT1 (Histone acetyltransferase type B catalytic subunit) acts on [this gene product] [HPRD, HPRD-phos; PMID 12408818]
HDAC3 (Histone deacetylase 3) activates [this gene product] [SIGNOR; PMID 23213415]
MAP2K3 (Dual specificity mitogen-activated protein kinase kinase 3) acts on [this gene product] [HPRD, NetPath, PhosphoPoint, SPIKE, Wang; PMID 12589052]
MAP2K6 (Dual specificity mitogen-activated protein kinase kinase 6) acts on [this gene product] [CancerCellMap, HPRD, NetPath, PhosphoPoint, SPIKE, Wang; PMID 12589052]
MAP3K7 (Mitogen-activated protein kinase kinase kinase 7) acts on [this gene product] [CancerCellMap, Cui2007, HPRD, InnateDB, NetPath, PhosphoPoint, SPIKE; PMID 12589052]
MAPK14 (Mitogen-activated protein kinase 14) acts on [this gene product] [CancerCellMap, HPRD, InnateDB, NetPath, PhosphoPoint, SPIKE, Wang; PMID 12589052]
PDPK1 (3-phosphoinositide-dependent protein kinase 1) activates [this gene product] [NetPath, Wang; PMID 17327236]
RLIM (E3 ubiquitin-protein ligase RLIM) inhibits [this gene product] [SignaLink3; PMID 22560923]
SMAD3 (SMAD family member 3) activates [this gene product] [Lit-BM-17, Wang; PMID 26555259]
TGFB1I1 (Transforming growth factor beta-1-induced transcript 1 protein) inhibits [this gene product] [SignaLink3; PMID 21996749]
Signalling regulators without a cited paper, each inhibits [this gene product]: CSF2, PML, SKIL, TGFB2, TGFB3, ZFYVE9 [Wang]
Signalling regulators without a cited paper, each activates [this gene product]: DYRK2, ETV1, FOS, IFNG, JUN, SMAD2, SP1, STAT1, TFE3, WEE1 [Wang]
Signalling regulators without a cited paper, each acts on [this gene product]: MELK [iPTMnet]
SMAD3 (SMAD family member 3) activates (majority of sources) or inhibits [this gene product] [DoRothEA-A, ExTRI, FANTOM4, HTRI, HTRIdb, KEGG, NTNU.Curated, ReMap, TFactS, TRRUST, DoRothEA confidence A; PMID 10559222, 10753944, 10823886, 10839991, 10843994, 10887185, 10973944, 12761881, 15183844, 15579469]
SMAD4 (SMAD family member 4) induces transcription of [this gene product] [DoRothEA-A, ExTRI, FANTOM4, HTRI, HTRIdb, IntAct, KEGG, NTNU.Curated, ReMap, TFactS, TRRUST, DoRothEA confidence A; PMID 10559222, 10753944, 10823886, 10839991, 10843994, 10887185, 15128733, 15183844, 16442497, 19032343]
SMAD2 (SMAD family member 2) induces transcription of [this gene product] [ExTRI, NTNU.Curated, PAZAR, TFactS; PMID 10559222, 10753944, 10843994, 10887185, 15183844, 18923419]
KLF10 (Krueppel-like factor 10) represses transcription of [this gene product] [ExTRI, NTNU.Curated; PMID 12173049, 12244575, 22234868]
FOSB+JUN complex induces transcription of [this gene product] [ExTRI, NTNU.Curated, TFactS, TRRUST; PMID 10843994, 15579469]
FOSB+JUNB complex induces transcription of [this gene product] [ExTRI, NTNU.Curated, TFactS, TRRUST; PMID 10843994, 15579469]
FOSB+JUND complex induces transcription of [this gene product] [ExTRI, NTNU.Curated, TFactS, TRRUST; PMID 10843994, 15579469]
FOSL1+JUN complex induces transcription of [this gene product] [ExTRI, NTNU.Curated, TFactS, TRRUST; PMID 10843994, 15579469]
FOSL1+JUNB complex induces transcription of [this gene product] [ExTRI, NTNU.Curated, TFactS, TRRUST; PMID 10843994, 15579469]
FOSL1+JUND complex induces transcription of [this gene product] [ExTRI, NTNU.Curated, TFactS, TRRUST; PMID 10843994, 15579469]
FOSL2+JUN complex induces transcription of [this gene product] [ExTRI, NTNU.Curated, TFactS, TRRUST; PMID 10843994, 15579469]
FOSL2+JUNB complex induces transcription of [this gene product] [ExTRI, NTNU.Curated, TFactS, TRRUST; PMID 10843994, 15579469]
FOSL2+JUND complex induces transcription of [this gene product] [ExTRI, NTNU.Curated, TFactS, TRRUST; PMID 10843994, 15579469]
FOS+JUN complex induces transcription of [this gene product] [ExTRI, NTNU.Curated, TFactS, TRRUST; PMID 10843994, 15579469]
FOS+JUNB complex induces transcription of [this gene product] [ExTRI, NTNU.Curated, TFactS, TRRUST; PMID 10843994, 15579469]
FOS+JUND complex induces transcription of [this gene product] [ExTRI, NTNU.Curated, TFactS, TRRUST; PMID 10843994, 15579469]
JUN complex induces transcription of [this gene product] [ExTRI, NTNU.Curated, TFactS, TRRUST; PMID 10843994, 15579469]
JUN (Transcription factor Jun) induces transcription of [this gene product] [ExTRI, FANTOM4, NTNU.Curated, TFactS, TRRUST, DoRothEA confidence A; PMID 10843994, 15579469]
JUNB complex induces transcription of [this gene product] [ExTRI, NTNU.Curated, TFactS, TRRUST; PMID 10843994, 15579469]
JUNB+JUND complex induces transcription of [this gene product] [ExTRI, NTNU.Curated, TFactS, TRRUST; PMID 10843994, 15579469]
JUND complex induces transcription of [this gene product] [ExTRI, NTNU.Curated, TFactS, TRRUST; PMID 10843994, 15579469]
JUN+JUNB complex induces transcription of [this gene product] [ExTRI, NTNU.Curated, TFactS, TRRUST; PMID 10843994, 15579469]
JUN+JUND complex induces transcription of [this gene product] [ExTRI, NTNU.Curated, TFactS, TRRUST; PMID 10843994, 15579469]
SKI (Ski oncogene) induces transcription of [this gene product] [DoRothEA-A, HTRI, HTRIdb, IntAct, DoRothEA confidence A; PMID 15128733, 19032343]
SKIL (Ski-like protein) represses transcription of [this gene product] [DoRothEA-A, ExTRI, FANTOM4, HTRI, HTRIdb, TRRUST, DoRothEA confidence A; PMID 16442497, 23154975]
SP1 (Transcription factor Sp1) induces transcription of [this gene product] [ExTRI, FANTOM4, ReMap, TFactS, DoRothEA confidence B; PMID 10843994, 16714330]
AR (Androgen receptor) regulates transcription of [this gene product] [HTRIdb; PMID 20610535]
EP300 (Histone acetyltransferase p300) induces transcription of [this gene product] [IntAct; PMID 25303530]
EPAS1 (Endothelial PAS domain-containing protein 1) regulates transcription of [this gene product] [PAZAR; PMID 20061373]
ETV1 (ETS translocation variant 1) induces transcription of [this gene product] [ExTRI, NTNU.Curated, ReMap, DoRothEA confidence D; PMID 12947087]
FOS (Protein c-Fos) induces transcription of [this gene product] [ExTRI, FANTOM4, PAZAR, TRRUST, DoRothEA confidence A; PMID 15579469]
FOXP3 (Forkhead box protein P3) regulates transcription of [this gene product] [HTRIdb; PMID 20554955]
HDAC1 (Histone deacetylase 1) represses transcription of [this gene product] [TRRUST; PMID 24369345]
HDAC3 (Histone deacetylase 3) induces transcription of [this gene product] [IntAct; PMID 19032343]
MTA1 (Metastasis-associated protein MTA1) represses transcription of [this gene product] [ExTRI, TRRUST; PMID 22841502]
MYC (Myc proto-oncogene protein) induces transcription of [this gene product] [HTRI, HTRIdb, ReMap, DoRothEA confidence B; PMID 12695333]
OLIG1 (Oligodendrocyte transcription factor 1) regulates transcription of [this gene product] [PAZAR; PMID 18923419]
PRMT5 (Protein arginine N-methyltransferase 5) induces transcription of [this gene product] [IntAct; PMID 19032343]
TBL1XR1 (F-box-like/WD repeat-containing protein TBL1XR1) induces transcription of [this gene product] [IntAct; PMID 19032343]
TFE3 (Transcription factor E3) induces transcription of [this gene product] [ExTRI, NTNU.Curated; PMID 10973944]
YY1 (Transcriptional repressor protein YY1) induces transcription of [this gene product] [ReMap, TRRUST, DoRothEA confidence B; PMID 24369345]
ZNF165 (Zinc finger protein 165) represses transcription of [this gene product] [SIGNOR; PMID 26567849]
hsa-miR-21 targets the mRNA of [this gene product] [miRTarBase; PMID 23292313, 24887517, 26575121, 28192117, 34254453]
hsa-miR-106b targets the mRNA of [this gene product] [miRTarBase; PMID 22286770, 25286029, 31617643]
hsa-miR-195-5p targets the mRNA of [this gene product] [miRTarBase; PMID 26837421, 27574009]
hsa-miR-21* targets the mRNA of [this gene product] [miRTarBase; PMID 31554487, 33763375]
hsa-miR-25-3p targets the mRNA of [this gene product] [miRTarBase; PMID 22286770, 23435373]
hsa-miR-503 targets the mRNA of [this gene product] [miRTarBase; PMID 32648079, 33872218]
hsa-miR-106a-3p targets the mRNA of [this gene product] [miRTarBase; PMID 32267797]
hsa-miR-107 targets the mRNA of [this gene product] [miRTarBase; PMID 32606425]
hsa-miR-185 targets the mRNA of [this gene product] [miRTarBase; PMID 26390174]
hsa-miR-20;hsa-miR-20a targets the mRNA of [this gene product] [miRTarBase; PMID 23665284]
hsa-miR-216a-3p targets the mRNA of [this gene product] [miRTarBase; PMID 31798627]
hsa-miR-216a-5p targets the mRNA of [this gene product] [miRTarBase; PMID 23471579]
hsa-miR-33a* targets the mRNA of [this gene product] [miRTarBase; PMID 25880168]
hsa-miR-424-5p targets the mRNA of [this gene product] [miRTarBase; PMID 27628042]
hsa-miR-497 targets the mRNA of [this gene product] [miRTarBase; PMID 27303812]
hsa-miR-520g-3p targets the mRNA of [this gene product] [miRTarBase; PMID 25436421]
hsa-miR-92b-3p targets the mRNA of [this gene product] [miRTarBase; PMID 27100897]
hsa-miR-93 targets the mRNA of [this gene product] [miRTarBase; PMID 22286770]
Small molecules without a cited paper, each acts on [this gene product]: 5386, 60953 [CancerDrugsDB]
Acetylation at Lys64 by EP300 [SIGNOR; PMID 12408818, 15831498]; HAT1 [HPRD; PMID 12408818]
Deacetylation at Lys64 by SIRT1 [SIGNOR; PMID 17098745]
Acetylation at Lys70 by EP300 [SIGNOR; PMID 12408818, 15831498]; HAT1 [HPRD; PMID 12408818]
Deacetylation at Lys70 by SIRT1 [SIGNOR; PMID 17098745]
Phosphorylation at Thr96 by MELK [PhosphoSite]
Binding partners, no direction known: ASH1L [HPRD, SPIKE; PMID 15231748]; CXXC5 [HPRD, SPIKE; PMID 15231748]; DVL1 [Cui2007, HPRD, NetPath, SPIKE, Wang; PMID 12650946]; ERBIN [Cui2007, HPRD, NetPath, SPIKE, Wang; PMID 12650946]; GTF2F2 [Cui2007, Wang]; HDAC1 [HINT, Wang; PMID 15831498, 19049980]; HEYL [HPRD, SPIKE; PMID 15231748]; KDM2A [HPRD, SPIKE; PMID 15231748]; LEF1 [InnateDB, NetPath; PMID 15684397]; MBD1 [HPRD, SPIKE; PMID 15231748, 16713569]; MYOD1 [HPRD, SPIKE; PMID 15231748]; PARD3 [Cui2007, HPRD, NetPath, SPIKE, Wang; PMID 12650946]; PIAS1 [HPRD, SPIKE; PMID 15231748]; PIAS4 [HINT, HPRD, Lit-BM-17, SPIKE; PMID 12815042, 15231748]; RANBP9 [Cui2007, Wang]; [this gene product] [CancerCellMap, HPRD, NetPath; PMID 11163210, 12519765, 12589052, 11278251, 12118366, 12408818, 12650946, 14718519, 15221015, 15684397, 15946939, 9215638]; SMO [Cui2007, Wang]; SOX13 [HPRD, SPIKE; PMID 15231748]; SOX5 [HPRD, SPIKE; PMID 15231748]; SOX7 [HPRD, SPIKE; PMID 15231748]; STAMBP [HPRD, Lit-BM-17; PMID 11483516]; STAMBPL1 [CancerCellMap, Cui2007, HPRD, InnateDB, NetPath, SPIKE, Wang; PMID 14728725]; TTF1 [HPRD, SPIKE; PMID 15231748]; TTF2 [HPRD, SPIKE; PMID 15231748]; WWP2 [BioGRID, HINT; PMID 31546607, 21258410]; XRCC6 [HPRD, SPIKE; PMID 15231748]; ZBTB11 [HPRD, SPIKE; PMID 15231748]; ZNF107 [HPRD, SPIKE; PMID 15231748]

Intercellular roles and location: intracellular
SIGNOR pathways: COVID-19 Causal Network; Fibrosis; SARS-CoV FIBROSIS; TGF-beta Signaling
NetPath pathways: Transforming growth factor beta (TGF-beta) receptor
SignaLink pathways: Receptor tyrosine kinase; TGF

Target: SMAD7
Identifier: O15105
Protein name: SMAD family member 7